MNXR175263: acylpyruvate hydrolase

Reaction: pyruvate + Carboxylates = 3-Acyl-pyruvates + H2O
Not balanced or not checked.
Compounds:
- pyruvate (MNXM23; chebi:15361), C3H3O3, charge -1, SMILES CC(=O)C(=O)[O-]
- Carboxylates (MNXM496984; seedM:cpd26675), CHO2*, charge 0, SMILES [*]C(=O)O[H]
- 3-Acyl-pyruvates (MNXM483599; seedM:cpd21997), C4H2O4*, charge -1, SMILES [*]C(=O)CC(=O)C(=O)[O-]
- H2O (WATER; mnx:WATER), H2O, charge 0, SMILES [H]O[H]
EC numbers: 3.7.1.5 (acylpyruvate hydrolase)

The same reaction in each source database:
- ModelSEED rxn19070 (acylpyruvate hydrolase; 3-acylpyruvate acylhydrolase; ACYLPYRUVATE-HYDROLASE-RXN.c): H2O + 3-Acyl-pyruvates = Pyruvate + H+ + Carboxylates
